malachite green
Acanthopagrus schlegelii, Comparative Toxicogenomics Database, MeSH C005095

Malachite green results in decreased expression of mRNA:
- GHR1 (PMID 20467862)

Interactions in context:
- ESR1 protein inhibits the reaction [[malachite green co-treated with GH1 protein] results in increased activity of GHR1 protein] (PMID 20467862)
- ESR1 protein inhibits the reaction [[malachite green co-treated with GH1 protein] results in increased activity of GHR protein] (PMID 20467862)
- [malachite green co-treated with GH1 protein] results in increased activity of GHR1 protein (PMID 20467862)
- [malachite green co-treated with GH1 protein] results in increased activity of GHR protein (PMID 20467862)
